# TYK2 inhibitor 14l
Type: synthetic organic

Targets:
1. Janus kinase 2 [JAK2] (inhibitor, inhibition; pIC50 6.8; human; PMID 33593051)
2. tyrosine kinase 2 [TYK2] (inhibitor, inhibition, selective; pIC50 8.1; human; PMID 33593051)